Organism: Escherichia coli K-12
Assembly: Hetero-oligomer

Components:
dnaA (Chromosomal replication initiator protein DnaA, UniProt P03004)
dps (DNA protection during starvation protein, UniProt P0ABT2), 12 copies

PDB structures: 1dps
Evidence: physical interaction evidence used in manual assertion (ECO:0000353); intact:EBI-6402600

Complex: dnaA-dps DNA replication initiation inhibitory complex
Complex Portal accession: CPX-1948

Complex formation reduces replication initiation on oriC under oxidative stress conditions, preventing DNA opening by dnaA thus allowing DNA repair to proceed prior to new rounds of replication. The incomplete blockage of replication initiation is thought to produce genetic variation in the bacterial population inhibits replication

Gene Ontology: negative regulation of DNA-dependent DNA replication initiation (GO:0032297); DNA replication origin binding (GO:0003688); DnaA-Dps complex (GO:1990084)